Developmental stage determines estrogen receptor alpha expression and non-genomic mechanisms that control IGF-1 signaling and mammary proliferation in mice
Developmental stage determines estrogen receptor alpha expression and non-genomic mechanisms that control IGF-1 signaling and mammary proliferation in mice. Jie Tian, et al. J Clin Invest. 2012 Jan 3;122(1):192-204. PMC3248275, F7

In prepubertal glands, when E2 levels are low and ERα levels are relatively high, IGF-1 stimulates the formation of ERα/IRS-1 complexes and activation of IRS-1, which directs signaling via the PI3K/Akt pathway. Activation of the PI3K/Akt pathway induces cyclin D1 expression and mammary epithelial proliferation. Cyclin D1 levels are regulated at the level of protein stability, through inhibition of Thr286 phosphorylation and ubiquitin-mediated degradation. Activation of the Akt pathway also induces phosphorylation of c-Raf, which inhibits transduction via the MAPK pathway. In postpubertal glands, ERα expression is downregulated in response to elevated E2. In postpubertal Tg glands, the combination of IGF-1 and E2 further reduces ERα levels. Due to this downregulation, ERα/IRS-1 complexes do not form, and the IRS-1/PI3K/Akt pathway is not activated. However, Shc activation is maintained, allowing signal transduction via the MAPK pathway, which does not result in increased cyclin D1 expression or epithelial proliferation.

Candidate Homo sapiens genes, from OCR of the figure and alias matching: IGF1, IGF1R, IRS1, GRB2, CCND1
